L-theanine prevents progression of nonalcoholic hepatic steatosis by regulating hepatocyte lipid metabolic pathways via the CaMKKBeta-AMPK signaling pathway
L-theanine prevents progression of nonalcoholic hepatic steatosis by regulating hepatocyte lipid metabolic pathways via the CaMKKβ-AMPK signaling pathway. Juanjuan Liang, et al. Nutr Metab (Lond). 2022;19:29. PMC9013079, F8

Schematic of the role of L-theanine in protecting against nonalcoholic hepatic steatosis

Text mining of the figure suggests these Homo sapiens genes: MTOR, FASN, PPARA, TG, CPT1A
Text mining of the figure suggests these Mus musculus genes: Mtor, oh, Fasn, Ppara, Tg, Cpt1a
